Relations of Homo sapiens RAD18 in PhosphoSitePlus, through Pathway Commons

RAD18 has its phosphorylation controlled by ATM [PMID 17478428, 17525332, 23186163, 38467834]; CDC7 [PMID 21098111, 35339488]; CDK2 [PMID 15302935, 16565220, 16944950, 17081983, 18220336, 18669648 and 31 more].